EC 3.5.1.8: formylaspartate deformylase

Class: Hydrolases (EC 3.-.-.-) > Acting on carbon-nitrogen bonds, other than peptide bonds (EC 3.5.-.-) > In linear amides (EC 3.5.1.-)
Reaction catalysed:
- N-formyl-L-aspartate + H2O = L-aspartate + formate
Rhea reactions: N-formyl-L-aspartate + H2O = L-aspartate + formate (RHEA:22040)
